Reaction: UDPglucose + 1,2-Diacyl-3-O-(alpha-D-glucopyranosyl)-sn-glycerol <-> UDP + Glc-alpha1->2Glc-alpha1->3acyl2Gro (SABIO-RK)